MNXR193794: reaction in the MetaNetX namespace

Reaction: hydrogenselenide = H(+) + selenide
Mass and charge balanced.
Compounds:
- hydrogenselenide (MNXM1368697; chebi:29317), HSe, charge -1, SMILES [H][Se-]
- H(+) (MNXM1; mnx:PROTON), H, charge 1, SMILES [H+]
- selenide (MNXM741485; chebi:15076), Se, charge -2, SMILES [Se-2]

The same reaction in each source database:
- MetaCyc RXN-22285: hydrogen selenide <=> selenide + 2 H+
